Histidine metabolism in Thermotoga sp. RQ7
Subsystem of Gautam2020-Metabolic network of Thermotoga sp. Strain RQ7 (BioModels BIOMD0000001092), a genome-scale metabolic model of Thermotoga sp. RQ7. It holds 8 reactions and 8 genes.
The model assigns no subsystems; reactions are grouped by the KEGG pathway of their KEGG reaction, so a group may be only a fragment of its pathway.

1. ATP phosphoribosyltransferase, EC 2.4.2.17
   ATP + 5-Phospho-alpha-D-ribose 1-diphosphate → Diphosphate + 1-(5-Phosphoribosyl)-ATP  (cytosol)
   Genes: TRQ7_RS08955 and TRQ7_RS08960

2. Phosphoribosyl-ATP pyrophosphatase, EC 3.6.1.31
   H2O + 1-(5-Phosphoribosyl)-ATP → H + Diphosphate + 1-(5-Phosphoribosyl)-AMP  (cytosol)
   Genes: TRQ7_RS08995

3. Phosphoribosyl-AMP cyclohydrolase, EC 3.5.4.19
   H2O + 1-(5-Phosphoribosyl)-AMP → 1-(5-Phosphoribosyl)-5-[(5-phosphoribosylamino)methylideneamino]imidazole-4-carboxamide  (cytosol)
   Genes: TRQ7_RS08995

4. 1-(5-phosphoribosyl)-5-[(5-phosphoribosylamino)methylideneamino)imidazole-4-carboxamide isomerase, EC 5.3.1.16
   1-(5-Phosphoribosyl)-5-[(5-phosphoribosylamino)methylideneamino]imidazole-4-carboxamide → 5-[(5-phospho-1-deoxyribulos-1-ylamino)methylideneamino]-1-(5-phosphoribosyl)imidazole-4-carboxamide  (cytosol)
   Genes: TRQ7_RS08985

5. Imidazole-glycerol-3-phosphate synthase, EC 4.1.3.-, 2.4.2.-
   L-Glutamine + 5-[(5-phospho-1-deoxyribulos-1-ylamino)methylideneamino]-1-(5-phosphoribosyl)imidazole-4-carboxamide → 5-Amino-1-(5-Phospho-D-ribosyl)imidazole-4-carboxamide + D-erythro-1-(Imidazol-4-yl)glycerol 3-phosphate + L-Glutamate + H  (cytosol)
   Genes: TRQ7_RS08990

6. Imidazoleglycerol-phosphate dehydratase, EC 4.2.1.19
   D-erythro-1-(Imidazol-4-yl)glycerol 3-phosphate → H2O + 3-(Imidazol-4-yl)-2-oxopropyl phosphate  (cytosol)
   Genes: TRQ7_RS08975

7. Histidinol-phosphate transaminase, EC 2.6.1.9
   L-Glutamate + 3-(Imidazol-4-yl)-2-oxopropyl phosphate ⇌ 2_Oxoglutarate + L-Histidinol phosphate  (cytosol)
   Genes: TRQ7_RS08970

8. Histidinol-phosphatase, EC 3.1.3.15
   H2O + L-Histidinol phosphate → L-Histidinol + Phosphate  (cytosol)
   Genes: TRQ7_RS00625